ATP5MC2 (Homo sapiens): relations recorded in Recon X
These relations were computed from reaction records, so a cited paper may support only one of the underlying steps.

ATP5MC2 catalyses a step that follows the step catalysed by AK2 [PMID 195572, 8843353, 9434148, 11485571, 11959398, 12110673 and 1 more]; AK3 [PMID 11485571, 11959398, 12110673, 15528193]; NME4 [PMID 9098850, 9099850, 11959398, 12110673, 15528193].
ATP5MC2 catalyses a step that precedes the step catalysed by NME4 [PMID 9098850, 9099850, 11959398, 12110673, 15528193].
ATP5MC2 controls consumption of ADP [PMID 11959398, 12110673, 15528193]; hydrogenphosphate [PMID 11959398, 12110673, 15528193].
ATP5MC2 controls production of ATP(4-) [PMID 11959398, 12110673, 15528193].
ATP5MC2 is in a complex with ATP5ME [PMID 14681455, 25938092, 26297831]; ATP5MF [PMID 14681455, 25938092, 26297831]; ATP5MG [PMID 14681455, 25938092, 26297831]; ATP5PB [PMID 14681455, 25938092, 26297831]; ATP5PD [PMID 14681455, 25938092, 26297831]; ATP5PF [PMID 14681455, 25938092, 26297831]; NSF.